Reaction: H(+) + Demethylcitalopram + O2 + H2O = methylamine + Citalopram aldehyde + H2O2
Mass and charge balanced.
Compounds:
- H(+) (MNXM1; mnx:PROTON), H, charge 1, SMILES [H+]
- Demethylcitalopram (MNXM5122; chebi:80603), C19H19FN2O, charge 0, SMILES CNCCCC1(C2=CC=C(F)C=C2)OCC2=C1C=CC(C#N)=C2
- O2 (MNXM735438; chebi:15379), O2, charge 0, SMILES O=O
- H2O (WATER; mnx:WATER), H2O, charge 0, SMILES [H]O[H]
- methylamine (MNXM255; chebi:59338), CH6N, charge 1, SMILES [H]C([H])([H])[N+]([H])([H])[H]
- Citalopram aldehyde (MNXM3565; chebi:80607), C18H14FNO2, charge 0, SMILES N#CC1=CC2=C(C=C1)C(CCC=O)(C1=CC=C(F)C=C1)OC2
- H2O2 (MNXM732620; chebi:16240), H2O2, charge 0, SMILES [H]OO[H]

The same reaction in each source database:
- BiGG: Hydrogen peroxide + Methylamine + Citalopram aldehyde = H2O H2O + O2 O2 + Demethylcitalopram
- KEGG: Demethylcitalopram + Oxygen + H2O <=> Citalopram aldehyde + Methylamine + Hydrogen peroxide
- ModelSEED: H2O + O2 + Demethylcitalopram = H2O2 + Methanamine + Citalopram aldehyde

Names: Demethylcitalopram:oxygen oxidoreductase (deaminating); demethylcitalopram:oxygen oxidoreductase(deaminating)(flavin-containing); Demethylcitalopram:oxygen oxidoreductase(deaminating)(flavin-containing); Demethylcitalopram:oxygen; R08347; oxidoreductase(deaminating)(flavin-containing); monoamine oxidase
EC numbers: 1.4.3.4 (monoamine oxidase)
Source identifiers: BiGG DMCITALOR, KEGG R08347, ModelSEED rxn12039
MetaNetX MNXR111898
